MNXR174395: DNA(hypoxanthine) glycohydrolase

Reaction: a 28S rRNA containing an apurinic site + hypoxanthine = a hypoxanthine in DNA + H2O
Not balanced or not checked.
Compounds:
- a 28S rRNA containing an apurinic site (MNXM148710; metacycM:28S-rRNA-containing-aPurinic-Sites), C5H8O11P2*2, charge -2, SMILES [*]OP(=O)([O-])OC[C@H]1O[C@@H](O)[C@H](O)[C@@H]1OP(=O)([O-])O[*]
- hypoxanthine (MNXM732487; chebi:17368), C5H4N4O, charge 0, SMILES O=C1NC=NC2=C1NC=N2
- a hypoxanthine in DNA (MNXM17373; metacycM:DNA-With-Hypoxanthines), C10H10N4O10P2*2, charge -2, SMILES [*]OP(=O)([O-])OC[C@H]1O[C@@H](N2C=NC3=C2N=CNC3=O)C[C@@H]1OP(=O)([O-])O[*]
- H2O (WATER; mnx:WATER), H2O, charge 0, SMILES [H]O[H]
EC numbers: 3.2.2.15 (DNA-deoxyinosine glycosylase)

The same reaction in each source database:
- ModelSEED rxn18015 (DNA(hypoxanthine) glycohydrolase; 3.2.2.15-RXN.c; DNA-deoxyinosine deoxyribohydrolase; DNA-deoxyinosine glycosylase; deoxyribonucleic acid glycosylase; hypoxanthine-DNA glycosylase): H2O + DNA-With-Hypoxanthines = HYXN + AP-Site-Created
